# ARSE, arylsulfatase E (chondrodysplasia punctata 1) (Homo sapiens)

Lipid-related gene in the LIPID MAPS Proteome Database (LMP006688). Gene ID 415. UniProt F5GYY5, P51690, F5H324.

Synonyms: ASE; CDPX; CDPX1; CDPXR
Map Location: Xp22.3
EC Number: 3.1.6.-
Summary: Arylsulfatase E is a member of the sulfatase family. It is glycosylated postranslationally and localized to the golgi apparatus. Sulfatases are essential for the correct composition of bone and cartilage matrix. X-linked chondrodysplasia punctata, a disease characterized by abnormalities in cartilage and bone development, has been linked to mutations in this gene. Alternative splicing results in multiple transcript variants. A pseudogene related to this gene is located on the Y chromosome. [provided by RefSeq, Sep 2013]
Biophysicochemical Properties: pH dependence: Optimum pH is 7.; Temperature dependence: Almost completely inactivated after 10 minutes at 50 degrees Celsius.;
Cofactor: Name=Ca(2+); Xref=ChEBI
Disease: Chondrodysplasia punctata 1, X-linked recessive (CDPX1) [MIM
Enzyme Regulation: Inhibited by millimolar concentrations of warfarin.
Function: May be essential for the correct composition of cartilage and bone matrix during development. Has no activity toward steroid sulfates.
Ptm: N-glycosylated.
Ptm: The conversion to 3-oxoalanine (also known as C- formylglycine, FGly), of a serine or cysteine residue in prokaryotes and of a cysteine residue in eukaryotes, is critical for catalytic activity.
Similarity: Belongs to the sulfatase family.
Subcellular Location: Golgi apparatus, Golgi stack.
Tissue Specificity: Expressed in the pancreas, liver and kidney.
Reactome pathways: Glycosphingolipid metabolism; Sphingolipid metabolism; The activation of arylsulfatases
GO function: arylsulfatase activity (TAS); metal ion binding (IEA)
GO process: cellular protein metabolic process (TAS); glycosphingolipid metabolic process (TAS); post-translational protein modification (TAS); skeletal system development (TAS); small molecule metabolic process (TAS); sphingolipid metabolic process (TAS)
GO component: Golgi apparatus (IEA); endoplasmic reticulum lumen (TAS); extracellular vesicular exosome (IDA)
Domains: Alkaline phosphatase-like, alpha/beta/alpha; Alkaline-phosphatase-like, core domain; Sulfatase; Sulfatase, conserved site